Reaction: H2O + Neurotensin <-> Peptide + Ile-Leu (SABIO-RK)
MetaNetX Reaction: MNXR130921

Homo sapiens: chymase (EC 3.4.21.39), CMA1 (P23946). Source: Multiple Determinants for theH igh Substrate Specificity of an Angiotensin II-forming Chymase from the Human Heart (PMID 1918036).
  Neurotensin + H2O => Peptide + Ile-Leu; tissue heart; rate law Michaelis-Menten; recombinant; pH 8, 37 °C; concentration(Neurotensin) 3e-05 to 0.003 M, kcat 49 ± 8 s^-1, kcat/Km(Neurotensin) 2.3e+05 M^-1 s^-1, concentration(unknown compound) 1.08e-10 to 2.165e-09 M, Km(Neurotensin) 0.00021 ± 3e-05 M